1-deoxy-D-xylulose 5-phosphate biosynthesis in Pseudomonas putida (strain GB-1)

Class: Metabolic intermediate biosynthesis

Sub-pathway: 1-deoxy-D-xylulose 5-phosphate from D-glyceraldehyde 3-phosphate and pyruvate
Step 1 of 1: 1-deoxy-D-xylulose-5-phosphate synthase, gene dxs (PputGB1_0572), UniProt B0KL79, EC 2.2.1.7
  D-glyceraldehyde 3-phosphate + pyruvate + H(+) = 1-deoxy-D-xylulose 5-phosphate + CO2 [RHEA:12605]
  Cofactors: Mg(2+), thiamine diphosphate
  Evidence for the pathway: by sequence model
